Protein complexes predicted from mass spectrometry experiments, hu.MAP 3.0, confidence level 1 of 6 (1 is the highest)
Organism: Homo sapiens
Each line gives the genes, then the name.

CES2, APP -> Complex 01640.1
MPLKIP, DBR1 -> Complex 01641.1
OTUD7B, OTUD7A -> Complex 01642.1
RO60, CYP20A1 -> Complex 01643.1
SLC2A3, SLC2A14 -> Complex 01644.1
AVPI1, DENND4C, MACIR -> Complex 01645.1
FGFR2, FGFR3 -> Complex 01646.1
MBTPS2, OR6T1 -> Complex 01647.1
FAAH, CYP19A1 -> Complex 01648.1
ACKR3, ATP5PO, SLC38A5 -> Complex 01649.1
MAP1LC3B2, GABARAP, ATG3 -> Complex 01650.1
CBFA2T2, CBFA2T3, RUNX1T1, PRDM14, PRDM6 -> Complex 01651.1
PRKAB2, PRKAG1, PRKAA2, PRKAA1, PRKAG3, PRKAG2, PRKAB1 -> Complex 01652.1
NIPBL, GPSM3, MAU2 -> Complex 01653.1
CEP85, Q8N9P6 -> Complex 01654.1
RNASE1, HNRNPH3, HNRNPA3, HNRNPA0, HNRNPD, HNRNPAB -> Complex 01655.1
TRIM38, IFNG -> Complex 01656.1
DHX8, NUDCD1, OVOL2 -> Complex 01657.1
RBMS1, SZRD1, UPF1 -> Complex 01658.1
HLA-DOA, HTR3A, OCA2, LRRC8D -> Complex 01659.1
ARHGEF37, DNMBP, BIN3 -> Complex 01660.1
DNAJC10, LTBP3 -> Complex 01661.1
GART, FASN, PTGR2 -> Complex 01662.1
GTPBP1, DDX5, ILF3 -> Complex 01663.1
SERPINA1, MAPK6 -> Complex 01664.1
DDX39A, ZC3H11A, DDX39B, THOC2 -> Complex 01665.1
BMP10, RAI1, HMG20A, SFMBT1, CEP83 -> Complex 01666.1
B4GALT3, XYLT2, ADAM21 -> Complex 01667.1
UBC, CAP2, ACTC1, CAP1 -> Complex 01668.1
RAB43, C1orf52, WHAMM, ZNF830 -> Complex 01669.1
GRAMD4, TBC1D15 -> Complex 01670.1
UBE4A, IP6K1, UBXN4, TMEM134 -> Complex 01671.1
PFKFB2, PFKFB1, PFKFB3, PFKFB4 -> Complex 01672.1
GSTM1, GSTM3, GSTM2, GSTM5, GSTM4 -> Complex 01673.1
RAP1GAP, RAP1GAP2 -> Complex 01674.1
ECT2L, KCTD19 -> Complex 01675.1
P0DP24, CEP162, KCTD8 -> Complex 01676.1
UBA52, ZNRF4, KCNG1, DAGLA -> Complex 01677.1
EIF4E1B, EIF4G3, EIF4E, EIF4EBP1 -> Complex 01678.1
TPST1, MANEAL, PLB1, BAIAP2L2, CSGALNACT2, LMBRD1 -> Complex 01679.1
